Complex: RACK1-containing mRNP complex
Organism: Rattus norvegicus
Source: CORUM 5.0

Subunits:
- G3bp2
- Pabpc1
- Rack1
- Rimbp2